Reaction: NADH + H+ + O2 + Toluene-4-sulfonate <-> NAD+ + 4-Methylcatechol + HSO3- (SABIO-RK)